Reaction: Phosphate + 6,7-Dimethyl-8-(1-D-ribityl)lumazine <-> D-Ribose 5-phosphate + 5-Amino-6-(5'-phosphoribitylamino)uracil (SABIO-RK)